MNXR120649: reaction in the MetaNetX namespace

Reaction: phomopsene = methyl phomopsenonate
Not balanced or not checked.
Compounds:
- phomopsene (MNXM165070; chebi:156237), C20H32, charge 0, SMILES CC1=C2CC[C@H](C)[C@]23C[C@@]2(C)CCC(C)(C)[C@H]2[C@@H]3CC1
- methyl phomopsenonate (MNXM168342; chebi:200408), C21H30O3, charge 0, SMILES COC(=O)[C@H]1CCC2=C(C)C(=O)C[C@H]3[C@@H]4C(C)(C)CC[C@]4(C)C[C@]213

The same reaction in each source database:
- MetaCyc RXN-17086: phomopsene => methyl phomopsenoate
- ModelSEED rxn46701: phomopsene = methyl phomopsenoate
